# COX4I1+COX5A+COX5B+COX6A1+COX6B1+COX6C+COX7A2+COX7B+COX7C+COX8A+MT-CO1+MT-CO2+MT-CO3+NDUFA4
Organism: Homo sapiens
Identifier: complex of O00483_P00395_P00403_P00414_P09669_P10176_P10606_P12074_P13073_P14406_P14854_P15954_P20674_P24311

Regulation collected from pathway and interaction resources:
1. CHEBI:16038+CHEBI:28494+CHEBI:64482 complex activates COX4I1+COX5A+COX5B+COX6A1+COX6B1+COX6C+COX7A2+COX7B+COX7C+COX8A+MT-CO1+MT-CO2+MT-CO3+NDUFA4 [SIGNOR; PMID 25627476]
2. CMC1+COA1+COA3+COX14+TIMM21 complex activates COX4I1+COX5A+COX5B+COX6A1+COX6B1+COX6C+COX7A2+COX7B+COX7C+COX8A+MT-CO1+MT-CO2+MT-CO3+NDUFA4 [SIGNOR; PMID 23260140]

Intercellular roles and location: intracellular